Curated chemical-gene interactions, Comparative Toxicogenomics Database
Organism: Homo sapiens

Interactions in context:
- Acrylamide analog inhibits the reaction [the compound results in increased degradation of FGF2 protein] (PMID 14733594)

Compound: Trifluoroacetic Acid (MeSH D014269)
